adcy6b (ZFIN:ZDB-GENE-090127-2)
Organism: Danio rerio
Type: Gene Ontology causal activity model

Annotated activities:
- adcy6b acts causally upstream of or within myelination in peripheral nervous system [PMID 24319099]